Mucociliary Clearance, Decreased
Key event 1909, AOP-Wiki

Level of organisation: Individual
Component: process mucociliary clearance trait (VT:0001947), action decreased
Upstream events: Cilia Beat Frequency, Decreased
Downstream events: Decrease, Lung function
Taxa (evidence): Homo sapiens (high), Sus scrofa domesticus (moderate), Ovis aries (moderate), Cavia porcellus (moderate), Canis lupus (moderate), Rana catesbeiana (moderate), Oryctolagus cuniculus (moderate)
Life stages: All life stages (high)
Sex: Mixed (high)

Part of:
- Oxidative stress Leading to Decreased Lung Function (AOP 411, as key event)
- Oxidative stress Leading to Decreased Lung Function via CFTR dysfunction (AOP 424, as key event)
- Oxidative Stress Leading to Decreased Lung Function via Decreased FOXJ1 (AOP 425, as key event)

How it works:
In healthy adults, tracheal mucus movement varies from 4 to >20 mm/min (Stannard and O'Callaghan, 2006), whereas mucociliary clearance (MCC) in the small airways is slower due to the lower number of ciliated cells (fewer cilia) and their shorter length (Foster et al., 1980; Iravani, 1969; Wanner et al., 1996).
Since optimal MCC is dependent in multiple factors, including cilia number and structure as well as ASL and mucus properties, any disturbances of these can lead to impaired MCC. While high humidity or infection can enhance MCC, long-term exposure to noxious substances (e.g. cigarette smoke) lead to decreased mucus clearance from the airways. In most instances this is reflected by decreased mucus transport rates or velocities.

How it is measured or detected:
In humans, MCC has been assessed traditionally following inhalation of radio-labeled particles such as 99Tcm-labeled polystyrene particles, resin particles or serum albumin and following their clearance at regular intervals by radioimaging using gamma cameras (Agnew et al., 1986; Kärjä et al., 1982). Taking into account inhalation volumes and flow rates, lung airflow, particle deposition and retention, clearance rates can be calculated and effects of e.g. drugs on MCC can be examined. Alternatively, since MCC occurs at a similar rate in the nose to that in trachea and bronchi (Andersen and Proctor, 1983; Rutland and Cole, 1981) and for ease of use, measurements of MCC can be restricted to that of nasal MCC only. Probably one of the simplest methods is the saccharin transit test (STT). For this test, a small particle of saccharin is placed behind the anterior end of the inferior turbinate. The saccharin will be transported by mucociliary action toward the nasopharynx, where its sweet taste is perceived. When MCC is impaired, saccharin transit times will increase, with a 10- to 20-minute delay being considered a clinical sign of decreased MCC. Using the same principle, the test can also be performed or complemented with dyes such as indigo carmine or methylene blue (Deborah and Prathibha, 2014).
In experimental animals, MCC has been evaluated by gamma-scintigraphy (Greiff et al., 1990; Hua et al., 2010; Read et al., 1992), fluorescence videography/fluoroscopy (in explanted tracheas etc.) (Grubb et al., 2016; Rogers et al., 2018), or by 3D-SPECT (Ortiz Belda et al., 2016). Direct observation of particle movement across airway epithelia to determine mucus velocity or transport rates by using a fiberoptic bronchoscope may be helpful when working in larger animals such as dogs (King, 1998).
In vitro, freshly excised frog palate preparations have been used to assess cilia function and mucociliary transport by videomicroscopy (Macchione et al., 1995; Macchione et al., 1999; Trindade et al., 2007). Murine and human nasal, bronchial and small airway epithelial models grown at the air-liquid interface are also suitable in vitro test systems for determining mucus transport by tracing inert particle movement with a set-up similar to that used for assessing CBF (Benam et al., 2018; Fliegauf et al., 2013; Knowles and Boucher, 2002; Sears et al., 2015).

References:
Agnew, J., Sutton, P., Pavia, D. and Clarke, S. (1986). Radioaerosol assessment of mucociliary clearance: towards definition of a normal range. Brit. J. Radiol. 59, 147-151.
Allegra, L., Moavero, N., and Rampoldi, C. (1991). Ozone-induced impairment of mucociliary transport and its prevention with N-acetylcysteine. Am. J. Med. 91, S67-S71.
Andersen, I. and Proctor, D. (1983). Measurement of nasal mucociliary clearance. Eur. J. Respir. Dis. Suppl. 127, 37-40.
Baby, M.K., Muthu, P.K., Johnson, P., and Kannan, S. (2014). Effect of cigarette smoking on nasal mucociliary clearance: A comparative analysis using saccharin test. Lung India 31, 39-42.
Benam, K.H., Vladar, E.K., Janssen, W.J. and Evans, C.M. (2018). Mucociliary defense: emerging cellular, molecular, and animal models. Ann. Am. Thorac. Soc. 15, S210-S215.
Deborah, S. and Prathibha, K., 2014. Measurement of nasal mucociliary clearance. Clin. Res. Pulmonol. 2, 1019.
Dülger, S., Akdeniz, Ö., Solmaz, F., Şengören Dikiş, Ö., and Yildiz, T. (2018). Evaluation of nasal mucociliary clearance using saccharin test in smokers: A prospective study. Clin. Respir. J. 12, 1706-1710.
Fliegauf, M., Sonnen, A.F.P., Kremer, B. and Henneke, P. (2013). Mucociliary Clearance Defects in a Murine In Vitro Model of Pneumococcal Airway Infection. PloS ONE 8, e59925.
Fló-Neyret, C., Lorenzi-Filho, G., Macchione, M., Garcia, M.L.B. and Saldiva, P.H.N. (2001). Effects of formaldehyde on the frog's mucociliary epithelium as a surrogate to evaluate air pollution effects on the respiratory epithelium. Braz. J. Med. Biol. Res. 34, 639-643.
Foster, W., Langenback, E. and Bergofsky, E. (1980). Measurement of tracheal and bronchial mucus velocities in man: relation to lung clearance. J. Appl. Physiol. 48, 965-971.
Greiff, L., Wollmer, P., Erjefält, I., Pipkorn, U. and Persson, C. (1990). Clearance of 99mTc DTPA from guinea pig nasal, tracheobronchial, and bronchoalveolar airways. Thorax 45, 841-845.
Grubb, B.R., Livraghi-Butrico, A., Rogers, T.D., Yin, W., Button, B. and Ostrowski, L.E. (2016). Reduced mucociliary clearance in old mice is associated with a decrease in Muc5b mucin. Am. J. Physiol. Lung Cell. Mol. Physiol. 310, L860-L867.
Habesoglu, M., Demir, K., Yumusakhuylu, A.C., Sahin Yilmaz, A., and Oysu, C. (2012). Does passive smoking have an effect on nasal mucociliary clearance? Otolaryngol Head Neck Surg. 147, 152-156.
Hua, X., Zeman, K.L., Zhou, B., Hua, Q., Senior, B.A., Tilley, S.L., et al. (2010). Noninvasive real-time measurement of nasal mucociliary clearance in mice by pinhole gamma scintigraphy. J. Appl. Physiol. 108, 189-196.
Iravani, J. (1969). Zum Mechanismus der Ortsabhängigkeit der Flimmeraktivität im Bronchialbaum/Location-Dependent Activity of the Ciliary Movement in the Bronchial Tree and its Possible Mechanism. In: Habermann E. et al. (eds) Naunyn Schmiedebergs Archiv für Pharmakologie. Springer, Berlin, Heidelberg.
Kakinoki Y, Ohashi Y, Tanaka A, Washio Y, Yamada K, Nakai Y, Morimoto K. (1998). Nitrogen dioxide compromises defence functions of the airway epithelium. Acta Oto-Laryngol. 118, 221-226.
Kärjä, J., Nuutinen, J. and Karjalainen, P. (1982). Radioisotopic Method for Measurement of Nasal Mucociliary Activity. Arch. Otolaryngol. 108, 99-101.
King, M. (1998). Experimental models for studying mucociliary clearance. Eur. Respir. J. 11, 222-228.
Knorst, M.M., Kienast, K., Riechelmann, H., Müller-Quernheim, J. and Ferlinz, R. (1994). Effect of sulfur dioxide on mucociliary activity and ciliary beat frequency in guinea pig trachea. Int. Arch. Occup. Environm. Health 65, 325-328.
Knowles, M.R. and Boucher, R.C. (2002). Mucus clearance as a primary innate defense mechanism for mammalian airways. J. Clin. Invest. 109, 571-577.
Macchione, M., Guimarães, E., Saldiva, P. and Lorenzi-Filho, G. (1995). Methods for studying respiratory mucus and mucus clearance. Braz. J. Med. Biol Res. 28, 1347.
Macchione, M., Oliveira, A.P., Gallafrio, C.T., Muchão, F.P., Obara, M.T., Guimarães, E.T., et al. (1999). Acute effects of inhalable particles on the frog palate mucociliary epithelium. Environm. Health Persp. 107, 829-833.
Morgan, K., Patterson, D. and Gross, E. (1986). Responses of the nasal mucociliary apparatus of F-344 rats to formaldehyde gas. Toxicol. Appl. Pharmacol. 82, 1-13.
Morgan, K.T., Patterson, D.L. and Gross, E.A. (1984). Frog palate mucociliary apparatus: structure, function, and response to formaldehyde gas. Fund. Appl. Toxicol. 4, 58-68.
Ortiz Belda, J.L., Ortiz, A., Milara Payá, J., Armengot Carceller, M., Sanz García, C., Compañ Quilis, D., et al. (2016). Evaluation of Mucociliary Clearance by Three Dimension Micro-CT-SPECT in Guinea Pig: Role of Bitter Taste Agonists. Plos ONE 11, e0164399.
Pagliuca, G., Rosato, C., Martellucci, S., De Vincentiis, M., Greco, A., Fusconi, M., et al. (2015). Cytologic and functional alterations of nasal mucosa in smokers: temporary or permanent damage? Otolaryngol Head Neck Surg 152, 740-745.
Proença, M., Xavier, R.F., Ramos, D., Cavalheri, V., Pitta, F., and Ramos, E.C. (2011). Immediate and short term effects of smoking on nasal mucociliary clearance in smokers. Revista Portuguesa de Pneumologia (English Edition) 17), 172-176.
Read, R.C., Roberts, P., Munro, N., Rutman, A., Hastie, A., Shryock, T., et al. (1992). Effect of Pseudomonas aeruginosa rhamnolipids on mucociliary transport and ciliary beating. J. Appl. Physiol. 72, 2271-2277.
Rogers, T.D., Ostrowski, L.E., Livraghi-Butrico, A., Button, B. and Grubb, B.R., 2018. Mucociliary clearance in mice measured by tracking trans-tracheal fluorescence of nasally aerosolized beads. Sci. Rep. 8, 1-12.
Rutland, J. and Cole, P.J. (1981). Nasal mucociliary clearance and ciliary beat frequency in cystic fibrosis compared with sinusitis and bronchiectasis. Thorax 36, 654-658.
Sears, P.R., Yin, W.-N. and Ostrowski, L.E. (2015). Continuous mucociliary transport by primary human airway epithelial cells in vitro. Am. J. Physiol. Lung Cell. Mol. Physiol. 309, L99-L108.
Solak, I., Marakoglu, K., Pekgor, S., Kargin, N.C., Alataş, N., and Eryilmaz, M.A. (2018). Nasal mucociliary activity changes in smokers. Konuralp Med. J. 10, 269-275.
Stannard, W. and O'callaghan, C. (2006). Ciliary function and the role of cilia in clearance. J. Aerosol Med. 19, 110-115.
Trindade, S.H.K., De Mello Júnior, J.F., De Godoy Mion, O., Lorenzi-Filho, G., Macchione, M., Guimarães, E.T., et al. (2007). Methods for Studying Mucociliary Transport. Braz. J. Otorhinolaryngol. 73, 704-712.
Wanner, A., Salathe, M. and O'riordan, T.G. (1996). Mucociliary clearance in the airways. Am. J. Respir. Crit. Care Med. 154, 1868-1902.
Xavier, R.F., Ramos, D., Ito, J.T., Rodrigues, F.M., Bertolini, G.N., Macchione, M., et al. (2013). Effects of cigarette smoking intensity on the mucociliary clearance of active smokers. Respiration 86, 479-485.
Yadav, J., and Kaushik, G. (2014). K Ranga R. Passive smoking affects nasal mucociliary clearance. J. Indian Acad. Clin. Med. 15, 96-99.
Yeates, D.B., Katwala, S.P., Daugird, J., Daza, A.V. and Wong, L.B. (1997). Excitatory and inhibitory neural regulation of tracheal ciliary beat frequency (CBF) activated by ammonia vapour and SO2. Ann. Occup. Hyg. 41, 736-744.